Type: chemical
Organism: Homo sapiens

Targets:
- [this chemical] up-regulates SMO by chemical activation. PMID 17419683

Regulator: purmorphamine
Identifier: CHEBI:63053